# 3-dehydrocarnitine:acetyl-CoA trimethylamine transferase
KEGG ortholog K27837
Symbol: cdhC
EC: 2.3.1.317
